PGAM4: innate immunity interactions
Curated in InnateDB. Organism: Homo sapiens.

PAK1 physically interacts with PGAM4 (physical interaction). anti tag coimmunoprecipitation, kidney, PMID 12189148
Phosphorylation of PGAM4 by PAK1 (phosphorylation; PAK1 as enzyme, PGAM4 as enzyme target). protein kinase assay, PMID 12189148